Reaction: Protein N-phosphohistidine + alpha-Methyl-D-glucopyranoside <-> Protein histidine + alpha-Methyl-D-glucopyranoside 6-phosphate (SABIO-RK)

Bacillus subtilis: protein-Npi-phosphohistidine---D-glucose phosphotransferase (EC 2.7.1.199), ptsG (P20166). Source: The phosphoenolpyruvate : methyl-alpha-d-glucoside phosphotransferase system in Bacillus subtilis Marburg : kinetic studies of enzyme ii and evidence for a phosphoryl enzyme ii intermediate (PMID 111719).
  - alpha-Methyl-D-glucopyranoside + Protein N-phosphohistidine => Protein histidine + alpha-Methyl-D-glucopyranoside 6-phosphate; rate law Ping Pong; pH 7.5, 37 °C; Km(alpha-Methyl-D-glucopyranoside) 3e-05 to 0.0005 M, concentration(alpha-Methyl-D-glucopyranoside) 1e-05 to 0.0002 M, concentration(Protein N-phosphohistidine) 0.04 to 0.1 mg/ml, Km(Protein N-phosphohistidine) 1e-06 M, concentration(unknown compound) 0.05 mg/ml
Salmonella typhimurium: protein-Npi-phosphohistidine---D-glucose phosphotransferase (EC 2.7.1.199).
  - Protein N-phosphohistidine + alpha-Methyl-D-glucopyranoside => alpha-Methyl-D-glucopyranoside 6-phosphate + Protein histidine; pH 7.5; concentration(alpha-Methyl-D-glucopyranoside) 0.1 M, concentration(Protein N-phosphohistidine) 2.5e-05 M, Km(alpha-Methyl-D-glucopyranoside) 0.025 M
  - Protein N-phosphohistidine + alpha-Methyl-D-glucopyranoside => alpha-Methyl-D-glucopyranoside 6-phosphate + Protein histidine; pH 7.5; Km(alpha-Methyl-D-glucopyranoside) 6e-06 M